microRNA: hsa-miR-548am-5p
Species: Homo sapiens
Database: DIANA-TarBase

Experimentally supported targets (158):
KLF13, ZBTB38, NBN, RALGAPB, STK17B, NUDT21, MIDEAS, SIRT1, ACTB, FAM217B, TP53INP1, ZNF124, PCGF5, PIK3R1, FAM78A, FAM135A, CREB3L2, PUM2, ACSL4, DNAJB14, RESF1, F13A1, HYCC1, ARL6IP1, GNA13,
MX1, TBCEL, PPP1R27, FOXN2, CPEB3, SPATS2, NETO2, MAP3K20, PPP1R18, ITGAV, NIN, CEMIP2, PHTF2, CELF2, TLCD4, GPALPP1, ZNF431, E2F7, CPNE8, ATP1B1, MMD, MBNL1, TULP4, OAS2, SPATA13,
DCP2, SLC15A4, PCNX4, ENPP4, MIGA1, PARP16, APAF1, ADNP2, ADAM17, RIOK3, OSTM1, CGAS, SYNRG, USP4, PKN2, DDIT4, RORA, PRRC1, TMPO, REV3L, UBE2A, SLC4A7, UBE4A, QNG1, DCP1A,
SDE2, ITGAE, MTNAP1, BCLAF3, G3BP1, ZC3H12C, URB2, DUSP7, CEP70, EID3, HIVEP2, NUP54, PBX3, IRF1, TRIM59, SLC12A2, IFT38, LIG4, DBNDD1, ISOC1, SYNCRIP, BMP2K, ARPP19, LNPEP, MYLIP,
SPOPL, BAX, ZMAT3, CTSC, BCLAF1, RPRD1A, PTEN, TRERF1, CYP27C1, MEF2A, FAM219B, RFX7, FBXO21, TRA2B, RDX, PELI1, ANP32A, ABHD2, ATM, CASP2, SOS1, KRAS, ITGB8, NUDT3, RBBP9,
BRWD1, ZMYM5, CAPN2, PPM1K, KLHL36, FOXO1, LY75, KIAA0040, LSM8, LRP6, TAOK3, DIP2B, IFI44L, ARID3A, TMED7, TMEM214, ECHDC1, PRDM1, RPA2, STOM, DUSP5, DVL3, SERBP1, ZCCHC14, GFPT1,
NUP155, CCDC47, AKAP5, EAF1, CTNNB1, TMED4, BACH1, FYTTD1
